# NiaR regulon

Organism: Ruminococcus lactaris ATCC 29176
Source: RegPrecise 3
Regulator type: Transcription factor
Regulation mode: repressor
Size: 4 genes in 1 operons
Method: comparative genomics reconstruction; positions are relative to the first gene's start codon

Regulated operons:
Operon nadA-nadB-nadC-niaR
  Site: AACATCTGTCTTGTCACCTGTA at -57 (score 6.2)
  nadA (RUMLAC_00642): Quinolinate synthetase (EC 4.1.99.-)
  nadB (RUMLAC_00641): L-aspartate oxidase (EC 1.4.3.16)
  nadC (RUMLAC_00640): Quinolinate phosphoribosyltransferase [decarboxylating] (EC 2.4.2.19)
  niaR (RUMLAC_00639): NAD biosynthesis transcription regulator, HTH_11 family

Biological process: NAD biosynthesis
Effector: Niacin
Regulator family: NiaR
Regulator locus tag: RUMLAC_00639
Regulog: NiaR - Clostridia-3
